EC 4.2.1.160: 2,5-diamino-6-(5-phospho-D-ribosylamino)pyrimidin-4(3H)-one isomerase/dehydratase (BRENDA)
Reaction: 2,5-diamino-6-(5-phospho-D-ribosylamino)pyrimidin-4(3H)-one = 7,8-dihydroneopterin 3'-phosphate + H2O
Class: Lyases > Carbon-oxygen lyases > Hydro-lyases
Synonyms: N-(5'-phosphoribosyl)anthranilate isomerase/dehydratase, TrpFCtL2
BRENDA pathways: 6-hydroxymethyl-dihydropterin diphosphate biosynthesis
MetaCyc pathways: 6-hydroxymethyl-dihydropterin diphosphate biosynthesis III (Chlamydia)

Protein:
- trpF (B0B7P4) (bifunctional enzyme, additionally catalyes the reaction of EC 5.3.1.24); Chlamydia trachomatis, Chlamydia trachomatis ATCC VR-902B [Adams 2014]

Natural substrates and products:
- 2,5-diamino-6-(5-phospho-D-ribosylamino)pyrimidin-4(3H)-one -> 7,8-dihydroneopterin 3'-phosphate + H2O; Chlamydia trachomatis, Chlamydia trachomatis ATCC VR-902B [Adams 2014]

Function:
- physiological function (enzyme TrpFCtL2, in combination with GTP cyclohydrolase II, i.e. RibA, the first enzyme of riboflavin synthesis, provides a bypass of the first two canonical steps in folate synthesis catalyzed by FolE and FolQ. TrpFCtL2 retains the phosphoribosyl anthranilate isomerase activity of the original annotation); Chlamydia trachomatis [Adams 2014]

Cloning:
- expression in Escherichia coli; Chlamydia trachomatis [Adams 2014]

Names used:
- N-(5'-phosphoribosyl)anthranilate isomerase/dehydratase; Chlamydia trachomatis [Adams 2014]
- TrpFCtL2; Chlamydia trachomatis [Adams 2014]

References:
[Adams 2014] Adams, N.E; Thiaville, J.J; Proestos, J.; Juarez-Vazquez, A.L.; McCoy, A.J.; Barona-Gomez, F.; Iwata-Reuyl, D.; de Crecy-Lagard, V.; Maurelli, A.T. Promiscuous and adaptable enzymes fill "holes" in the tetrahydrofolate pathway in Chlamydia species (2014), mBio, 5, e01378-14.